Pathway figure: Cellular pathways involved in trained immunity
Paper: Targeting trained innate immunity with nanobiologics to treat cardiovascular disease. Abraham J.P. Teunissen, et al. Arterioscler Thromb Vasc Biol. ;41(6):1839-1850. PMC8159873, F3
Text mining of the figure suggests these Homo sapiens genes: IGF1R, CD36, MTOR, NLRP3, CD40, TRAF6, APC

Caption: Schematic representation of different pathways involved in trained immunity. C-type lectin receptor Dectin-1 is activated by β-glucans, found in the cell wall of fungi and bacteria. Activation of Dectin-1 induces a proinflammatory response, while also initiating the metabolic and epigenetic rewiring underlying innate immune memory. OxLDL can induce a trained phenotype through the formation of cholesterol crystals and NLRP3 activation. Mevalonate is produced in the cholesterol synthesis pathway and can induce epigenetic modifications in macrophages. 3-hydroxy-3-methylglutaryl-coenzyme A (HMG-CoA) can inhibit the conversion of acetyl CoA to mevalonate. The mammalian target of rapamycin (mTOR) is a central regulator of cellular metabolism and function. Moreover, mevalonate-, β-glucan- and oxLDL-induced trained immunity rely on mTOR activation. Therefore, inhibiting mTOR or its downstream target S6K1 can reduce trained immunity. Tumor necrosis factor receptor-associated factor 6 (TRAF6) inhibition impairs CD40-based T-cell co-stimulation (signal 2), which reduces inflammation.
